MNXR180396: Sedoheptulose-bisphosphatase

Reaction: Cytosolic Sedoheptulose 1,7 Bisphosphate = D-sedoheptulose 7-phosphate + phosphate
Not balanced or not checked.
EC numbers: 3.1.3.37 (sedoheptulose-bisphosphatase)

The same reaction in each source database:
- ModelSEED rxn33874 (Sedoheptulose-bisphosphatase; JM_Cre_119): Cytosolic Sedoheptulose 1,7 Bisphosphate = Phosphate + Sedoheptulose7-phosphate
